Possible Homo sapiens genes, matched automatically to the figure's text: TNF, TRADD, TAB2, TRAF2, TAB1
Possible Mus musculus genes, matched automatically to the figure's text: Tnf, Tradd, Tab2, Rip, Traf2, Tab1, Caf

Caption: Upstream signal transduction pathway leading to activation of canonical p50/p65 NF-κB upon stimulation by tumor necrosis factor (TNF)-α (see text for details, scheme realized with ScienceSlides). Tumor necrosis factor receptor type 1-associated death domain (TRADD); TNF receptor-associated factor (TRAF); transforming growth factor β-activated kinase (TAK); TGF-β-activated kinase 1 and MAP3K7-binding protein (TAB); Ubiquitin-conjugating (enzyme) (Ubc); IκB kinase (IKK); Skp, Cullin, F-box (containing complex) (SCF); inhibitor of κB (I-κB); nuclear factor (NF)-κB, P300/CBP-associated factor (P/CAF); interleukin (Il); interferon (INF); monocyte chemotactic protein-1 (MCP); ubiquitin (Ub); cAMP-response element-binding protein binding protein (CBP); histone acetyltransferase (HAT); receptor-interacting protein (RIP); protein kinase (PK); NF-κB essential modulator (NEMO); mitogen-activated protein kinase kinase kinase 3 (MEKK3).
Paper: Natural Compound Histone Deacetylase Inhibitors (HDACi): Synergy with Inflammatory Signaling Pathway Modulators and Clinical Applications in Cancer. Hélène Losson, et al. Molecules. 2016 Nov;21(11):1608. PMC6274245, F5
Pathway figure: Upstream signal transduction pathway leading to activation of canonical p50/p65 NFKB upon stimulation by tumor necrosis factor (TNF)A (see text for details, scheme realized with ScienceSlides)
